Equation: an n-alkanal + NADP(+) = an alk-2-enal + NADPH + H(+)
Left side:
- an n-alkanal [n-alkanal]: CHEBI:12834; formula C3H5OR, charge 0; SMILES *CCC=O
- NADP(+) [NADP(3−)]: CHEBI:58349; formula C21H25N7O17P3, charge -3; SMILES NC(=O)c1ccc[n+]([C@@H]2O[C@H](COP(=O)([O-])OP(=O)([O-])OC[C@H]3O[C@@H](n4cnc5c(N)ncnc54)[C@H](OP(=O)([O-])[O-])[C@@H]3O)[C@@H](O)[C@H]2O)c1
Right side:
- an alk-2-enal [n-alk-2-enal]: CHEBI:13757; formula C3H3OR, charge 0; SMILES *C=CC=O
- NADPH [NADPH(4−)]: CHEBI:57783; formula C21H26N7O17P3, charge -4; SMILES NC(=O)C1=CN([C@@H]2O[C@H](COP(=O)([O-])OP(=O)([O-])OC[C@H]3O[C@@H](n4cnc5c(N)ncnc54)[C@H](OP(=O)([O-])[O-])[C@@H]3O)[C@@H](O)[C@H]2O)C=CC1
- H(+) [hydron]: CHEBI:15378; formula H, charge 1; SMILES [H+]
Reaction SMILES (left to right): *CCC([H])=O.NC(=O)C1=CC=C[N+]([C@@H]2O[C@H](COP(=O)([O-])OP(=O)([O-])OC[C@H]3O[C@@H](N4C=NC5=C4N=CN=C5N)[C@H](OP(=O)([O-])[O-])[C@@H]3O)[C@@H](O)[C@H]2O)=C1>>*C=CC([H])=O.NC(=O)C1=CN([C@@H]2O[C@H](COP(=O)([O-])OP(=O)([O-])OC[C@H]3O[C@@H](N4C=NC5=C4N=CN=C5N)[C@H](OP(=O)([O-])[O-])[C@@H]3O)[C@@H](O)[C@H]2O)C=CC1.[H+]
Status: approved, chemically balanced.

Enzymes curated in Swiss-Prot (10 proteins, 9 organisms):
- Arabidopsis thaliana (Mouse-ear cress): AER (Q39172; experimental; PMID:12514241, PMID:16299173, PMID:17028190, PMID:26678323); P2 (Q39173)
- Homo sapiens (Human): PTGR1 (Q14914; physiological direction right-to-left; experimental; PMID:25619643)
- Nicotiana tabacum (Common tobacco): DBR (Q9SLN8; experimental; PMID:17945329)
- Rattus norvegicus (Rat): Ptgr1 (P97584; physiological direction right-to-left; experimental; PMID:11524419)
- Bos taurus (Bovine): PTGR1 (Q3SZJ4; physiological direction right-to-left; by similarity)
- Cavia porcellus (Guinea pig): Ptgr1 (Q9EQZ5; physiological direction right-to-left; by similarity)
- Mus musculus (Mouse): Ptgr1 (Q91YR9; physiological direction right-to-left; by similarity)
- Oryctolagus cuniculus (Rabbit): PTGR1 (Q28719; physiological direction right-to-left; by similarity)
- Sus scrofa (Pig): PTGR1 (Q29073; physiological direction right-to-left; by similarity)

Literature: PMID:11524419, PMID:12514241, PMID:16299173

Enzyme classification: EC 1.3.1.102, 2-alkenal reductase (NADP(+)); EC 1.3.1.74, 2-alkenal reductase [NAD(P)(+)]
Gene Ontology function: GO:0035798 2-alkenal reductase (NADPH) activity
Cross-references: MetaCyc RXN-11696; KEGG R07350
Rhea entry RHEA:13737.
